naftifine
Rattus norvegicus, Comparative Toxicogenomics Database, MeSH C029178

Effects on cell and tissue processes:
- naftifine results in decreased cholesterol biosynthetic process, in Lens, Crystalline, Cells, Cultured (PMID 34890705)
- [naftifine results in decreased cholesterol biosynthetic process] which results in decreased abundance of Cholesterol, in Lens, Crystalline, Cells, Cultured (PMID 34890705)
- naftifine affects glutathione metabolic process, in Lens, Crystalline, Cells, Cultured (PMID 34890705)
- [naftifine affects glutathione metabolic process] which results in decreased abundance of Glutathione, in Lens, Crystalline, Cells, Cultured (PMID 34890705)
- naftifine affects maintenance of lens transparency, in Lens, Crystalline, Cells, Cultured (PMID 34890705)
